Reaction: H2O + p-Nitrobenzoyl phosphate <-> Phosphate + p-Nitrobenzoate (SABIO-RK)

Bos taurus: acylphosphatase (EC 3.6.1.7), ACYP1 (P41500). Source: Common-type acylphosphatase: steady-state kinetics and leaving-group dependence (PMID 9355750).
  - p-Nitrobenzoyl phosphate + H2O => Phosphate + p-Nitrobenzoate; tissue testis; rate law Michaelis-Menten; kcat/Km(p-Nitrobenzoyl phosphate) 4.509e+07 M^-1 s^-1, kcat 9018 ± 32 s^-1, Km(p-Nitrobenzoyl phosphate) 0.0002 ± 3e-05 M